Proposed biosynthetic pathway for huperzine A in fungal cells
Microbial acetylcholinesterase inhibitors for Alzheimer’s therapy: recent trends on extraction, detection, irradiation-assisted production improvement and nano-structured drug delivery. Amira G. Zaki, et al. Appl Microbiol Biotechnol. 2020 Apr 13 :1-19. PMC7223626, Fig. 2

Proposed biosynthetic pathway for huperzine A in fungal cells. Enzymes that were annotated in the transcriptome of fungal cells are presented in red, and those that could not be annotated are presented in black. Two arrows used for reversible reaction, and an arrow used for irreversible reaction

Text mining of the figure suggests these Homo sapiens genes: LARGE1, TIE1, GNPDA1
